Organism: Methanosphaera stadtmanae (strain ATCC 43021 / DSM 3091 / JCM 11832 / MCB-3)

Sub-pathway: (S)-tetrahydrodipicolinate from L-aspartate
Step 3 of 4: 4-hydroxy-tetrahydrodipicolinate synthase, gene dapA (Msp_0108), UniProt Q2NHW2, EC 4.3.3.7
  L-aspartate 4-semialdehyde + pyruvate = (2S,4S)-4-hydroxy-2,3,4,5-tetrahydrodipicolinate + H2O + H(+) [RHEA:34171]
  Location: Cytoplasm
  Function: Catalyzes the condensation of (S)-aspartate-beta-semialdehyde [(S)-ASA] and pyruvate to 4-hydroxy-tetrahydrodipicolinate (HTPA).
  Evidence for the pathway: by sequence model
Step 4 of 4: 4-hydroxy-tetrahydrodipicolinate reductase, gene dapB (Msp_0109), UniProt Q2NHW0, EC 1.17.1.8
  (S)-2,3,4,5-tetrahydrodipicolinate + NAD(+) + H2O = (2S,4S)-4-hydroxy-2,3,4,5-tetrahydrodipicolinate + NADH + H(+) [RHEA:35323]
  (S)-2,3,4,5-tetrahydrodipicolinate + NADP(+) + H2O = (2S,4S)-4-hydroxy-2,3,4,5-tetrahydrodipicolinate + NADPH + H(+) [RHEA:35331]
  Location: Cytoplasm
  Evidence for the pathway: by sequence model

Sub-pathway: LL-2,6-diaminopimelate from (S)-tetrahydrodipicolinate (aminotransferase route)
Step 1 of 1: LL-diaminopimelate aminotransferase, gene dapL (Msp_0924), UniProt Q2NFU1, EC 2.6.1.83
  (2S,6S)-2,6-diaminopimelate + 2-oxoglutarate = (S)-2,3,4,5-tetrahydrodipicolinate + L-glutamate + H2O + H(+) [RHEA:23988]
  Cofactors: pyridoxal 5'-phosphate
  Evidence for the pathway: by sequence model

Pathway: L-lysine biosynthesis via DAP pathway (amino-acid biosynthesis) in Methanosphaera stadtmanae (strain ATCC 43021 / DSM 3091 / JCM 11832 / MCB-3).
